JMF2-1 compound
Rattus norvegicus, Comparative Toxicogenomics Database, MeSH C562099

Effects on cell and tissue processes:
- JMF2-1 compound results in decreased histamine secretion mediated by immunoglobulin, in Pituitary Gland, Cell Line, Tumor (PMID 17208605)
- JMF2-1 compound results in decreased monoatomic ion transport, in Pituitary Gland, Cell Line, Tumor (PMID 17208605)
